# Congenital Lipoid Adrenal Hyperplasia (CLAH) or Lipoid CAH (SMP0000371, PW000178)

Organism: Homo sapiens
Category: Metabolite Pathway / Disease

## Description
Congenital Lipoid Adrenal Hyperplasia (CLA),also called steroid 20-22 desmolase deficiency and lipoid CAH, is an autosomal recessive disorder and caused by a defective cholesterol side-chain cleavage enzyme. Cholesterol side-chain cleavage enzyme catalyzes the conversion of cholesterol into 20α-Hydroxycholesterol which is also a substrate of cholesterol side-chain cleavage enzyme. This disorder is characterized by a large accumulation of cholesterol in the mitochondrial. Symptoms of the disorder is not clear. Extra glucocorticoid and mineral replacement could be the potential treatments.

## Proteins
Steroid 21-hydroxylase (CYP21A2, P08686); Cytochrome P450 11B1, mitochondrial (CYP11B1, P15538); Cholesterol side-chain cleavage enzyme, mitochondrial (CYP11A1, P05108); Corticosteroid 11-beta-dehydrogenase isozyme 2 (HSD11B2, P80365); Corticosteroid 11-beta-dehydrogenase isozyme 1 (HSD11B1, P28845); Reduced adrenal ferredoxin; Oxidized adrenal ferredoxin; Steroid 17-alpha-hydroxylase/17,20 lyase (CYP17A1, P05093); 3-oxo-5-beta-steroid 4-dehydrogenase (AKR1D1, P51857); 3 beta-hydroxysteroid dehydrogenase/Delta 5-->4-isomerase type 1 (HSD3B1, P14060); 3 beta-hydroxysteroid dehydrogenase/Delta 5-->4-isomerase type 2 (HSD3B2, P26439); Cytochrome P450 11B2, mitochondrial (CYP11B2, P19099); Aldo-keto reductase family 1 member C4 (AKR1C4, P17516)

## Metabolites
11-Dehydrocorticosterone; 11b,17a,21-Trihydroxypreg-nenolone; 11b,21-Dihydroxy-3,20-oxo-5b-pregnan-18-al; 11b,21-Dihydroxy-5b-pregnane-3,20-dione; 11b-Hydroxyprogesterone; 17-Hydroxyprogesterone; 17a,20a-Dihydroxycholesterol; 17a,21-Dihydroxy-5b-pregnane-3,11,20-trione; 17a-Hydroxypregnenolone; 17α,21-Dihydroxypregnenolone; 18-Hydroxycorticosterone; 20a,22b-Dihydroxycholesterol; 20α-Hydroxycholesterol; 21-Deoxycortisol; 21-Hydroxy-5b-pregnane-3,11,20-trione; 21-Hydroxypregnenolone; 22b-Hydroxycholesterol; 3a,11b,21-Trihydroxy-20-oxo-5b-pregnan-18-al; 3a,21-Dihydroxy-5b-pregnane-11,20-dione; 3a-Hydroxy-5b-pregnane-20-one; 4-Methylpentanal; 5a-Pregnane-3,20-dione; Acceptor; Aldosterone; Cholesterol; Cortexolone; Corticosterone; Cortisol; Cortisone; Deoxycorticosterone; Dihydrocortisol; Hydrogen Ion; NAD; NADH; NADP; NADPH; Oxygen; Pregnenolone; Progesterone; Reduced acceptor; Tetrahydrocorticosterone; Tetrahydrocortisol; Tetrahydrocortisone; Water

## Reactions
1. Reduced adrenal ferredoxin + Cholesterol + Hydrogen Ion + Oxygen => Water + Oxidized adrenal ferredoxin + 22b-Hydroxycholesterol; enzyme: Cholesterol side-chain cleavage enzyme, mitochondrial (CYP11A1); EC 1.14.15.6; in Mitochondrion
2. Reduced adrenal ferredoxin + Hydrogen Ion + 22b-Hydroxycholesterol + Oxygen => Water + Oxidized adrenal ferredoxin + 20a,22b-Dihydroxycholesterol; enzyme: Cholesterol side-chain cleavage enzyme, mitochondrial (CYP11A1); EC 1.14.15.6; in Mitochondrion
3. 2 Reduced adrenal ferredoxin + 2 Hydrogen Ion + 20a,22b-Dihydroxycholesterol + Oxygen => Pregnenolone + 2 Water + 2 Oxidized adrenal ferredoxin + 4-Methylpentanal; enzyme: Cholesterol side-chain cleavage enzyme, mitochondrial (CYP11A1); EC 1.14.15.6; in Mitochondrion
4. Pregnenolone + NAD => NADH + Progesterone + Hydrogen Ion; enzyme: 3 beta-hydroxysteroid dehydrogenase/Delta 5-->4-isomerase type 1 (HSD3B1); in Endoplasmic Reticulum Membrane
5. Transport: Progesterone [Endoplasmic Reticulum] => Progesterone [Cytoplasm]
6. Reduced adrenal ferredoxin + Progesterone + Oxygen => 11b-Hydroxyprogesterone + Water + Oxidized adrenal ferredoxin; enzyme: Cytochrome P450 11B2, mitochondrial (CYP11B2); in Mitochondrion
7. Hydrogen Ion + NADPH + Progesterone <=> 5a-Pregnane-3,20-dione + NADP; enzyme: 3-oxo-5-beta-steroid 4-dehydrogenase (AKR1D1); EC 1.3.1.3; in Cytoplasm
8. Reduced adrenal ferredoxin + Cholesterol + Hydrogen Ion + Oxygen => Water + Oxidized adrenal ferredoxin + 20α-Hydroxycholesterol; enzyme: Cholesterol side-chain cleavage enzyme, mitochondrial (CYP11A1); EC 1.14.15.6; in Mitochondrion
9. 20α-Hydroxycholesterol + Reduced adrenal ferredoxin + Hydrogen Ion + Oxygen => Water + Oxidized adrenal ferredoxin + 20a,22b-Dihydroxycholesterol; enzyme: Cholesterol side-chain cleavage enzyme, mitochondrial (CYP11A1); EC 1.14.15.6; in Mitochondrion
10. 20α-Hydroxycholesterol + NADPH + Hydrogen Ion + Oxygen => Water + 17a,20a-Dihydroxycholesterol + NADP; enzyme: Steroid 17-alpha-hydroxylase/17,20 lyase (CYP17A1); in Mitochondrion
11. Reduced adrenal ferredoxin + Hydrogen Ion + 17a,20a-Dihydroxycholesterol + Oxygen => Water + Oxidized adrenal ferredoxin + 4-Methylpentanal + 17a-Hydroxypregnenolone; enzyme: Cholesterol side-chain cleavage enzyme, mitochondrial (CYP11A1); EC 1.14.15.6; in Mitochondrion
12. Oxygen + NADPH + 17a-Hydroxypregnenolone + Hydrogen Ion <=> Water + 17α,21-Dihydroxypregnenolone + NADP; enzyme: Steroid 21-hydroxylase (CYP21A2); EC 1.14.99.10; in Endoplasmic Reticulum Membrane
13. NAD + 17α,21-Dihydroxypregnenolone => NADH + Cortexolone + Hydrogen Ion; enzyme: 3 beta-hydroxysteroid dehydrogenase/Delta 5-->4-isomerase type 1 (HSD3B1); in Endoplasmic Reticulum Membrane
14. Cortexolone + Reduced adrenal ferredoxin + Oxygen => Cortisol + Water + Oxidized adrenal ferredoxin; enzyme: Cytochrome P450 11B1, mitochondrial (CYP11B1); EC 1.14.15.4; in Mitochondrion
15. Cortisol + NADP => Cortisone + NADPH + Hydrogen Ion; enzyme: Corticosteroid 11-beta-dehydrogenase isozyme 2 (HSD11B2); EC 1.1.1.-; in Endoplasmic Reticulum Membrane
16. NADH + Cortisol + Hydrogen Ion <=> NAD + 11b,17a,21-Trihydroxypreg-nenolone; enzyme: 3 beta-hydroxysteroid dehydrogenase/Delta 5-->4-isomerase type 2 (HSD3B2); in Endoplasmic Reticulum Membrane
17. Reduced adrenal ferredoxin + 17α,21-Dihydroxypregnenolone + Oxygen => Water + Oxidized adrenal ferredoxin + 11b,17a,21-Trihydroxypreg-nenolone; enzyme: Cytochrome P450 11B1, mitochondrial (CYP11B1); EC 1.14.15.4; in Mitochondrion
18. NAD + 17a-Hydroxypregnenolone => NADH + 17-Hydroxyprogesterone + Hydrogen Ion; enzyme: 3 beta-hydroxysteroid dehydrogenase/Delta 5-->4-isomerase type 1 (HSD3B1); in Endoplasmic Reticulum Membrane
19. Reduced adrenal ferredoxin + 17-Hydroxyprogesterone + Oxygen => Water + Oxidized adrenal ferredoxin + 21-Deoxycortisol; enzyme: Cytochrome P450 11B1, mitochondrial (CYP11B1); EC 1.14.15.4; in Mitochondrion
20. Tetrahydrocorticosterone + NADP <=> 11b,21-Dihydroxy-5b-pregnane-3,20-dione + NADPH; enzyme: Aldo-keto reductase family 1 member C4 (AKR1C4); in Cytoplasm
21. 3a-Hydroxy-5b-pregnane-20-one + NADP <=> Hydrogen Ion + 5a-Pregnane-3,20-dione + NADPH; enzyme: Aldo-keto reductase family 1 member C4 (AKR1C4); in Cytoplasm
22. 11b,21-Dihydroxy-3,20-oxo-5b-pregnan-18-al + NADP => Aldosterone + NADPH; enzyme: 3-oxo-5-beta-steroid 4-dehydrogenase (AKR1D1); EC 1.3.1.3; in Cytoplasm
23. Tetrahydrocortisol + NADP <=> Hydrogen Ion + Dihydrocortisol + NADPH; enzyme: Aldo-keto reductase family 1 member C4 (AKR1C4); in Cytoplasm
24. Dihydrocortisol + NADP <=> Hydrogen Ion + Cortisol + NADPH; enzyme: 3-oxo-5-beta-steroid 4-dehydrogenase (AKR1D1); EC 1.3.1.3; in Cytoplasm
25. 11b,21-Dihydroxy-3,20-oxo-5b-pregnan-18-al + NADPH => 3a,11b,21-Trihydroxy-20-oxo-5b-pregnan-18-al + NADP; enzyme: Aldo-keto reductase family 1 member C4 (AKR1C4); in Cytoplasm
26. Tetrahydrocortisone + NADP <=> Hydrogen Ion + 17a,21-Dihydroxy-5b-pregnane-3,11,20-trione + NADPH; enzyme: Aldo-keto reductase family 1 member C4 (AKR1C4); in Cytoplasm
27. 17a,21-Dihydroxy-5b-pregnane-3,11,20-trione + NADP <=> Hydrogen Ion + Cortisone + NADPH; enzyme: 3-oxo-5-beta-steroid 4-dehydrogenase (AKR1D1); EC 1.3.1.3; in Cytoplasm
28. Tetrahydrocorticosterone + NADP => 3a,21-Dihydroxy-5b-pregnane-11,20-dione + NADPH + Hydrogen Ion; enzyme: Corticosteroid 11-beta-dehydrogenase isozyme 1 (HSD11B1); EC 1.1.1.146; in Endoplasmic Reticulum Membrane
29. 3a,21-Dihydroxy-5b-pregnane-11,20-dione + NADP => 21-Hydroxy-5b-pregnane-3,11,20-trione + Hydrogen Ion + NADPH; enzyme: Aldo-keto reductase family 1 member C4 (AKR1C4); in Cytoplasm
30. 21-Deoxycortisol + Oxygen + Reduced acceptor => Water + Acceptor + Cortisol; enzyme: Steroid 21-hydroxylase (CYP21A2); EC 1.14.99.10; in Endoplasmic Reticulum Membrane
31. Water + 21-Deoxycortisol + Acceptor => Oxygen + Reduced acceptor + 11b-Hydroxyprogesterone; enzyme: Steroid 17-alpha-hydroxylase/17,20 lyase (CYP17A1); in Endoplasmic Reticulum Membrane
32. Oxygen + Reduced acceptor + 11b-Hydroxyprogesterone => Water + Corticosterone + Acceptor; enzyme: Steroid 21-hydroxylase (CYP21A2); EC 1.14.99.10; in Endoplasmic Reticulum Membrane
33. Corticosterone => 11b,21-Dihydroxy-5b-pregnane-3,20-dione; spontaneous; in Cytoplasm
34. Reduced adrenal ferredoxin + Oxygen + Corticosterone => Water + Oxidized adrenal ferredoxin + 18-Hydroxycorticosterone; enzyme: Cytochrome P450 11B1, mitochondrial (CYP11B1); EC 1.14.15.4; in Mitochondrion
35. Reduced adrenal ferredoxin + 18-Hydroxycorticosterone + Oxygen => 2 Water + Oxidized adrenal ferredoxin + Aldosterone; enzyme: Cytochrome P450 11B2, mitochondrial (CYP11B2); in Mitochondrion
36. Corticosterone + NADP => 11-Dehydrocorticosterone + NADPH; enzyme: Corticosteroid 11-beta-dehydrogenase isozyme 2 (HSD11B2); EC 1.1.1.-; in Endoplasmic Reticulum
37. 11-Dehydrocorticosterone => 21-Hydroxy-5b-pregnane-3,11,20-trione; spontaneous; in Cytoplasm
38. Oxygen + Progesterone + Reduced acceptor => Water + 17-Hydroxyprogesterone + Acceptor; enzyme: Steroid 17-alpha-hydroxylase/17,20 lyase (CYP17A1); in Endoplasmic Reticulum Membrane
39. Oxygen + 17-Hydroxyprogesterone + Reduced acceptor => Water + Acceptor + Cortexolone; enzyme: Steroid 21-hydroxylase (CYP21A2); EC 1.14.99.10; in Endoplasmic Reticulum Membrane
40. Oxygen + Progesterone + Reduced acceptor => Water + Acceptor + Deoxycorticosterone; enzyme: Steroid 21-hydroxylase (CYP21A2); EC 1.14.99.10; in Endoplasmic Reticulum Membrane
41. Reduced adrenal ferredoxin + Deoxycorticosterone + Oxygen => Water + Oxidized adrenal ferredoxin + Corticosterone; enzyme: Cytochrome P450 11B1, mitochondrial (CYP11B1); EC 1.14.15.4; in Mitochondrion
42. Oxygen + Pregnenolone + Reduced acceptor => Water + Acceptor + 21-Hydroxypregnenolone; enzyme: Steroid 21-hydroxylase (CYP21A2); EC 1.14.99.10; in Endoplasmic Reticulum Membrane
43. NAD + 21-Hydroxypregnenolone => NADH + Deoxycorticosterone + Hydrogen Ion; enzyme: 3 beta-hydroxysteroid dehydrogenase/Delta 5-->4-isomerase type 1 (HSD3B1); in Endoplasmic Reticulum Membrane
44. Oxygen + Pregnenolone + Reduced acceptor => Water + Acceptor + 17a-Hydroxypregnenolone; enzyme: Steroid 17-alpha-hydroxylase/17,20 lyase (CYP17A1); in Endoplasmic Reticulum Membrane

## Linked pathways
Steroid Biosynthesis (SMP0000023) via Cholesterol

## References
PMID 8948562, PMID 4678198, PMID 731013, PMID 3841304, PMID 25654062, PMID 3061784, PMID 13092959, PMID 23770321, PMID 1654556, PMID 1944596, PMID 29162485, PMID 9226548, PMID 6282849, PMID 8274401, PMID 7650035, PMID 7626489, PMID 20522910, PMID 18407998, PMID 18848863, PMID 1594605, PMID 1346492, PMID 8439335